Pathway figure: Photosynthesis (a) and TCA cycle (b) related genes changed by MtPHD6 transgene or drought
Paper: Ectopic expression of Medicago truncatula homeodomain finger protein, MtPHD6, enhances drought tolerance in Arabidopsis. Wenli Quan, et al. BMC Genomics. 2019;20:982. PMC6916436, F8

Caption: Photosynthesis (a) and TCA cycle (b) related genes changed by MtPHD6 transgene or drought. KEGG pathway changes were analyzed using Pathview (https://pathview.uncc.edu/home). Each rectangle was divided into 2 subsections, which represent genes modulated by MtPHD6 transgene (MtPHD6-control vs. WT-control) and drought (WT-drought vs. WT-control), respectively. Red means upregulation and green means downregulation
